COLGALT2 (glycosyltransferase 25 domain containing 2)
Signalling relations curated in SPIKE. Organism: Homo sapiens.

- Interacts with: UBQLN1 (IP) [PMID 16713569]